Candidate Homo sapiens genes, from OCR of the figure and alias matching: EGFR, GRB2, PTEN, MTOR

Caption: Epidermal growth factor receptor Pathway and its two pathways: Ras/Raf/Mitogen-activated protein kinases or PI3K/AKT
Paper: Metastatic components in colorectal cancer. Marjan Hajimoradi Javarsiani, et al. J Res Med Sci. 2019;24:75. PMC6734673, F2
Pathway figure: Epidermal growth factor receptor Pathway and its two pathways: Ras/Raf/Mitogen-activated protein kinases or PI3K/AKT
